A biochemical reaction

## Equation
Thiomorpholine 3-carboxylate + NAD+ <=> 3,4-Dehydrothiomorpholine-3-carboxylate + NADH + H+

## Compounds
* NAD+ (C00003, C21H28N7O14P2)
* NADH (C00004, C21H29N7O14P2)
* H+ (C00080, H)
* Thiomorpholine 3-carboxylate (C03901, C5H9NO2S)
* 3,4-Dehydrothiomorpholine-3-carboxylate (C04445, C5H7NO2S)

## Substrate-product pairs
* NAD+ / NADH (RC00001)
* Thiomorpholine 3-carboxylate / 3,4-Dehydrothiomorpholine-3-carboxylate (RC00135)

Name of this reaction: thiomorpholine-3-carboxylate:NAD+ 5,6-oxidoreductase
KEGG reaction R04339

## Enzymes
* thiomorpholine-carboxylate dehydrogenase (EC 1.5.1.25)

## Cross-references
* RHEA: 12507
